Pathway figure: Functional Constraints on Insect Immune System Components Govern Their Evolutionary Trajectories
Paper: Functional Constraints on Insect Immune System Components Govern Their Evolutionary Trajectories. Livio Ruzzante, et al. Mol Biol Evol. 2022 Jan;39(1):msab352. PMC8788225, F3

Caption: Network of immune family expression similarities based on the VectorBase Expression Map. The network layout optimized with a spring model provides a 2D visualization of expression similarities for pairwise comparisons of all 36 immune-related gene families computed as gene co-occurrence scores across the VectorBase Expression Map (AgamP4.11 VB-2019-02). Families with more similar gene expression profiles are placed closer together in the graph. Significant co-occurrences are indicated with connecting lines: light blue <0.05, royal blue <0.01, and dark blue <0.005 with line thickness scaled to the P value and co-occurrence scores indicated for all pairs with P<0.01. Family acronyms are defined in and are colored according to categories defined based on their putative roles in the principal immune phases: classical recognition (red), other recognition (blue), pathway signaling (bright green), pathway modulation (purple), cascade modulation (orange), antimicrobial effectors (pink), effector enzymes (olive green), autophagy (dark cyan), RNAi (black), cytokines (brown), and toll receptors (dark green).
